Compound: THTC
KEGG compound C11074
Also called: 2-n-Tetrahydrothiophenecarboxylic acid

## Properties
- Formula: C5H8O2S
- Exact mass: 132.0245
- Mol weight: 132.18

## Cross-references
- PubChem: 13256
- ChEBI: 9384
- NIKKAJI: J2.788.518G
